Protein: KRE29
Species: Saccharomyces cerevisiae S288C
Database: Gene Ontology annotations (SGD)
Regulator gene: S000000840, Smc5-Smc6 complex subunit KRE29

Repressed targets (1):
- S000217717: target of ATPase inhibitor activity, direct assay, PMID 34191293

Targets with no stated sign (2):
- YKU70 (S000004897), ATP-dependent DNA helicase YKU70: target of SUMO transferase activity, direct assay, PMID 15738391
- SMC5 (S000005394), DNA repair ATPase SMC5: target of SUMO transferase activity, direct assay, PMID 15738391
